Organism: Mus musculus
Source: iPTMnet
Note: the organism is that of the substrates

Substrates (phosphorylation sites) (2):
- Mapk8 (mitogen-activated protein kinase 8): T183 (UniProt); PMID 11562351
- Mapk9 (mitogen-activated protein kinase 9): T183 (UniProt); PMID 18034455

Enzyme: MAP2K7
